Organism: Saccharomyces cerevisiae S288C
Assembly: Heterotetramer

Components:
- FAD (CHEBI:16238), 1 copy
- tri-mu-sulfido-mu3-sulfido-triiron (CHEBI:21137), 1 copy
- heme (CHEBI:30413), 1 copy
- Fe2S2 iron-sulfur cluster (CHEBI:49601), 1 copy
- tetra-mu3-sulfido-tetrairon (CHEBI:49883), 1 copy
- SDH2 (Succinate dehydrogenase [ubiquinone] iron-sulfur subunit, mitochondrial, UniProt P21801), 1 copy
- SDH3 (Succinate dehydrogenase [ubiquinone] cytochrome b subunit, mitochondrial, UniProt P33421), 1 copy
- SDH4 (Succinate dehydrogenase [ubiquinone] cytochrome b small subunit, mitochondrial, UniProt P37298), 1 copy
- SDH1 (Succinate dehydrogenase [ubiquinone] flavoprotein subunit, mitochondrial, UniProt Q00711), 1 copy

EC: 1.3.5.1
Rhea reactions: RHEA:40523
Evidence: physical interaction evidence used in manual assertion (ECO:0000353); intact:EBI-1224294
References: PMID 11803020

Complex: Mitochondrial respiratory chain complex II
Complex Portal accession: CPX-565
Also called: Succinate dehydrogenase complex; Succinate dehydrogenase (ubiquinone); Respiratory chain complex II; Complex II; succinate:ubiquinone oxidoreductase; CII; SQR; Fumarate reductase complex; Menaquinol: fumarate oxidoreductase; Succinic dehydrogenase

Key role in aerobic respiration, in which mitochondrial enzymes accept electrons from electron carriers reduced in glycolysis and the tricarboxylic acid cycle. Catalyzes the oxidation of succinate to fumarate as part of tricarboxylic acid cycle and and transfers the electrons to coenzyme Q of the respiratory chain to form ubiquinol. Under most conditions the electrons are used to reduce oxygen, allowing ATP synthesis. SDH1 and SDH2 form the catalytic dimer that is anchored to the matrix surface of the mitochondrial inner membrane by SDH3 and SDH4, integral membrane proteins of the membrane dimer. Electrons flow from succinate to the FAD, and sequentially through the [2Fe:2S], the [4Fe:4S], and the [3Fe:4S] clusters. From there, electrons enter the membrane dimer which contains a b-type heme and the active site for ubiquinone reduction.

Gene Ontology: respiratory chain complex II (succinate dehydrogenase) (GO:0045273); mitochondrial inner membrane (GO:0005743); succinate dehydrogenase (ubiquinone) activity (GO:0008177); tricarboxylic acid cycle (GO:0006099); mitochondrial electron transport, succinate to ubiquinone (GO:0006121)